Chrna4+Chrnb2
Organism: Mus musculus

Ligands in cell-cell communication lists:
- Slc10a4+Chat: listed by CellChatDB v2; Ach signalling; non-protein signaling; PMID 33674322, 25176177
- Slc18a3+Chat: listed by CellChatDB v2; Ach signalling; non-protein signaling; PMID 33674322
- Slc5a7+Chat: listed by CellChatDB v2; Ach signalling; non-protein signaling; PMID 33674322